An enzyme

This enzyme is Transferred to.
EC 3.1.4.18
